Cyanate (cpd01015) in ModelSEED biochemistry

formula CNO, charge -1, mass 42.0; SMILES N#C[O-]; InChIKey XLJMAIOERFSOGZ-UHFFFAOYSA-M

Synonyms: Cyanat; Cyanic acid; HN=C=O; HNCO; ICA; OCN(-); Zyanat; [C(N)O](-)

KEGG C01417; MetaCyc CPD-69; ChEBI 29195, 29202; BiGG cynt

Formed in:
- H+ [outside] + Cyanate [outside] <=> H+ [inside] + Cyanate [inside] (rxn08278)
- Cyanate [inside] <=> Cyanate [outside] (rxn08279)
- H2O + Thiocyanate <=> H+ + H2S + Cyanate (rxn20733)
- Carbamoylphosphate <=> Phosphate + H+ + Cyanate (rxn42536)
- Urea <=> NH3 + Cyanate (rxn49675)
- H2O + isothiocyanate + 2 Fe(III)-[cytochrome c] <=> 2 H+ + S + Cyanate + 2 Fe(II)-[cytochrome c] (rxn55553)
- H2O [inside] + ATP [inside] + Cyanate [outside] => ADP [inside] + Phosphate [inside] + H+ [inside] + Cyanate [inside] (rxn58552)
- H2O + Thiocyanate + 2 Cytochromes-C-Oxidized <=> 2 H+ + S + Cyanate + 2 Cytochromes-C-Reduced (rxn60241)
Consumed in:
- H+ + H2CO3 + Cyanate => CO2 + Carbamate (rxn02529, EC 4.2.1.104)
- H2O + Cyanate => Carbamate (rxn05063, EC 4.2.1.104)
- 3 H+ + H2CO3 + Cyanate => 2 CO2 + NH3 (rxn08277, EC 4.2.1.104)
- Cyanate + PD00291 <=> MONOMER0-164 (rxn28643)